Igfbp5
Organism: Mus musculus
Protein name: Insulin-like growth factor-binding protein 5

Ligands in cell-cell communication lists:
Igf1 (Insulin-like growth factor 1): listed by Yuzwa 2016